GRB7
Organism: Homo sapiens
Identifier: Q14451
Protein name: Growth factor receptor-bound protein 7

Regulation collected from pathway and interaction resources:
- ERBB2 (Receptor tyrosine-protein kinase erbB-2) activates GRB7 [BioGRID, Cui2007, DOMINO, ELM, HINT, HPRD, IntAct, LMPID, Lit-BM-17, PhosphoPoint, SPIKE, Wang; PMID 9079677, 16273093, 11500516, 12975581, 15930003, 12061724, 22702899, 22973453, 7907978, 17875712, 12853971]
- PTK2 (Focal adhesion kinase 1) activates GRB7 [Adhesome, Cui2007, HINT, HPRD, Li2012, Lit-BM-17, PhosphoPoint, PhosphoSite, SPIKE, Wang, dbPTM, iPTMnet; PMID 10446223, 12021278, 17318180, 11119718, 25814554, 19473962, 16189514]
- ERBB3 (Receptor tyrosine-protein kinase erbB-3) activates GRB7 [BioGRID, DOMINO, HINT, HPRD, IntAct, Li2012, Lit-BM-17, PhosphoPoint, SPIKE; PMID 9516479, 16273093, 22973453, 24189400, 16189514]
- RET (Proto-oncogene tyrosine-protein kinase receptor Ret) activates GRB7 [HPRD, Li2012, Lit-BM-17, PhosphoPoint, SIGNOR, SPIKE, SignaLink3; PMID 8631863, 16189514, 23331499]
- EGFR (Epidermal growth factor receptor) acts on GRB7 [HPRD, PhosphoPoint, SPIKE; PMID 9710451, 12853971]
- EPHB1 (Ephrin type-B receptor 1) activates GRB7 [Li2012, Lit-BM-17, SignaLink3; PMID 12223469, 23331499]
- INSR (Insulin receptor) activates GRB7 [Adhesome, HPRD, Li2012, Lit-BM-17, PhosphoPoint, SIGNOR, SignaLink3, Wang; PMID 10803466, 23331499]
- KIT (Mast/stem cell growth factor receptor Kit) activates GRB7 [CancerCellMap, Cui2007, ELM, HINT, HPRD, Lit-BM-17, NetPath, PhosphoPoint, SIGNOR, SPIKE, Wang; PMID 10377264, 24728074]
- PTPN11 (Tyrosine-protein phosphatase non-receptor type 11) activates GRB7 [Adhesome, Li2012, SIGNOR; PMID 8622870, 20142421]
- TEK (Angiopoietin-1 receptor) activates GRB7 [HPRD, Li2012, PhosphoPoint, SignaLink3, Wang; PMID 10521483, 23331499]
- CAV1 (Caveolin-1) acts on GRB7 [Adhesome, CancerCellMap, Cui2007, HPRD, Li2012, NetPath, SPIKE, Wang; PMID 11075810]
- MAP3K14 (Mitogen-activated protein kinase kinase kinase 14) acts on GRB7 [CancerCellMap, HPRD, NetPath, PhosphoPoint, SPIKE; PMID 12853971]
- MAPK8 (Mitogen-activated protein kinase 8) inhibits GRB7 [PhosphoSite, SIGNOR; PMID 27658202]
- PDGFRB (Platelet-derived growth factor receptor beta) acts on GRB7 [ELM, HPRD, LMPID, Li2012, PhosphoPoint, Wang; PMID 8940081]
- E2F4 (Transcription factor E2F4) regulates transcription of GRB7 [HTRIdb; PMID 17531812]
- Phosphorylation at Tyr188 by PTK2 [PhosphoSite, dbPTM; PMID 19473962]
- Phosphorylation at Ser194 by MAPK8 [PhosphoSite, SIGNOR; PMID 27658202]
- Phosphorylation at Tyr211 by PTK2 [PhosphoSite]
- Phosphorylation at Tyr338 by PTK2 [PhosphoSite, dbPTM; PMID 19473962]
- Phosphorylation at Tyr361 by PTK2 [PhosphoSite]
- Binding partners, no direction known: CALM1 [HPRD, Lit-BM-17; PMID 15806159]; ERBB4 [SPIKE; PMID 9516479]; GRB2 [Adhesome, HPRD, SPIKE; PMID 10377264, 16189514]; GRB7 [HINT, NetPath; PMID 15841400, 17894853, 21802427, 26359549, 27257138, 29083893, 35625882, 10377264]; LAX1 [HuRI, IntAct; PMID 25416956, 31515488]; SENP1 [Cui2007, Wang]; SHC1 [Adhesome, HPRD; PMID 8940081]

Intercellular roles and location: cell adhesion, intracellular, intracellular intercellular related, plasma membrane
NetPath pathways: Epidermal growth factor receptor (EGFR); Kit Receptor
SignaLink pathways: Receptor tyrosine kinase